Thioacetamide
Danio rerio, Comparative Toxicogenomics Database, MeSH D013853

Thioacetamide affects the expression of mRNA:
- aacs, abca1a, abcb5, abcb6a, abcb9, abcc12, abcc2, abcc4, abhd4, acacb, acbd3, acbd7, acp6, acsf3, acsl1b, acsl6, acss2, adck2, adck5, adgrd2, adipor2, adpgk, adrb2b, afmid, afp4, agpat4, agpat5, agtrap, ak4, alas1, aldh9a1a.1, aldoca, amdhd2, angptl4, ank1a, ankrd1b, ano9a, aox5, ap3s2, apoa4b.3, arhgap29b, arhgef9a, asb13a.2, ascl1a, asic4b, aspa, atad5a, atf3, atf5b, atg4b, atosa, atp1a3a, atp2a2a, atp2a2b, atp5f1d, atp6v1ab, atp6v1b2a, atp8b2, avpr1ab, b3galnt2, b9d1, bach1b, bach1a, bbox1, bcl6b, bco2a, bicd2b, blf, bloc1s6, bmi1a, brf1a, BTBD2, bzw1b, c1ql3a, c1ql3b, ca4a, cacfd1, cad, camk1ga, camk2a, camkk1b, cavin4b, cax2, ccdc32, ccni2, ccs, cd36, cdc14b, cdc42se2, cdkn1ca, cdyl, cebp1, cebpd, cep20, cfap74, chrne, chst3a, ckmt2b, cldn7a, clul1, cmasa, cmbl, cox5aa, cox7a2a, cplane2, creg2, crfb15, crip1, crispld1a, crlf3, cspg5b, ctsbb, ctsl.1, ctu2, cubn, cuedc2, cyp1b1, cyp24a1, cyp26c1, cyp2aa11, cyp2aa12, cyp2aa3, cyp2ae1, cyp2k19, cyp2k20, cyp2k21, cyp4v2b, daam1b, dbnlb, dcun1d4, desi1a, dhdh.1, dhx32a, dipk1c, dis3, dmac2l, dpp3, dpysl4, dtx3, dusp22b, dvl2, e2f8, ebi3, eef1db, eef2kmt, ehbp1l1b, eif2b4, eif4e2, eif4ebp3l, elmod3 (PMID 25064622)
- elnb, elovl4b, eno3, epc2, epg5, ercc4, etfdh, ethe1, ets2, etv5b, exo5, ezh1, f13a1b, fabp1b.1, fabp4a, farsb, fastkd5, FAT1, fcf1, fkbp1ab, fkbp5, flcn, flot2b, flvcr2b, fntb, FOLR1, fosl2, fth1a, fxr2, g6pc3, g6pd, gadd45aa, gadd45ba, galns, gapdh, gata2a, gbp, gck, gclc, gclm, gdf11, gemin8, GFRA2, ggctb, ggps1, gins1, gja9b, glb1l, gls2a, gmds, gnat1, gpat3, gpc2, gpr107, gpr137c, gpr39, gpx1a, grb7, gsdmeb, gsr, gss, gsto1, gstp1.2, gstt1b, qtman, gtf2h3, gtpbp1, gtpbp2b, gtsf1, guca1d, h1-10, hebp2, hecw2a, hemk1, hexa, heyl, higd1a, hipk3a, hist2h2l, hivep1, hmgb1a, hmgcra, hps1, hpxa, hsd17b2, hspb3, hspb6, hspb9, htatip2, ical1, igfbp1a, igfbp1b, igfn1.3, inaa, itln3, itpk1a, itpr1a, jupb, kcnk15, kctd9a, keap1a, keap1b, kifc3, klf1, klf11a, klf9, klhl24b, klhl38b, knl1, krt17, l3mbtl3, lamtor2, ldah, ldlrap1a, lepr, lgals2b, lgals9l1, loxl1, lpar2b, lrrc30a, lrrc8db, lsp1a, lypd6, lyplal1, lztfl1, maff, mag, man2b2, maoa, mapk4, mat2b, mbpa, mbpb, mc5ra, mcl1a, mcl1b, mdp1, meox2a, mep1a.1, mep1a.2, mep1ba, slc75a1, mfsd11, mfsd12a, mfsd6b, mgaa, mhc1laa, mhc1zba, mif, mov10b.1 (PMID 25064622)
- mpz, ms4a17a.8, msh3, mt2, mtfr1, mthfs, mthfsd, mxra7, mybpc2a, mybpha, myl10, mylipb, naalad2, nampt1, napaa, nbn, ncana, ndufa7, nelfe, nes, nfe2l1a, nfil3-6, nfkbiab, nherf4a, ninj1, nme7, notum1b, npc1l1, npffr2a, nphp4, nprl3, npvf, nr1d1, nr1d2a, nr2e1, nrap, nrd1b, nsfb, ntsr1, nuak1a, nufip1, nupr1b, oat, oaz2b, odc1, oga, or64b4, osbpl7, osgn1, pabir2, pabpc1b, palld, pcgf5a, pck1, pcp4l1, pcyt1ab, pcyt1ba, pde6a, PDILT, pdk2a, pdk4, pdlim7, per1a, pex12, pfkfb3, pfkfb4b, pfkma, pfkmb, pgd, phf1, phf20a, phip, phka2, phkg1a, phkg1b, phlda2, phldb3, pi4k2b, pik3r3a, pip5k1bb, pir, zgc:112023, pld1b, plekhm1, plp1b, pnp4b, ppm1lb, ppm1na, ppp1r15b, ppp1r3db, prdx1, prelid3b, prkcsh, proser3, prps1b, prss16, prtga, ptger2a, pth1r, ptrh1, pvalb8, pyroxd2, rab30, rab31, rab43, rab4a, rad17, ralaa, ramp2, rap1gap2a, rasgef1ba, rbp2b, rbp3, rcan1a, rcor1, rdh12l, rereb, retreg1, rgs7bpb, rgs8, rhcgl1, rhno1, rho, rhobtb2b, rhol, riok3, rnaseh2a, rnf150b, rnf152, rnf183, robo4, rom1b, rrm2, rs1a, rspry1, rtca, rtcb, rtn2b, rtn4b, rtn4rl2a, rtn4rl2b, saga, sagb, saraf, scg2a, scg2b, scg5, sdad1, sdhda, selenom (PMID 25064622)
- sesn2, sfxn5b, shisa9a, sid4, six4a, slc12a3, slc13a2, slc16a6b, slc1a8b, slc1a9, slc22a2, slc22a7a, slc25a15b, slc25a38a, slc25a45, slc26a3.2, slc26a5, SLC27A3, slc2a11b, slc2a11l, slc2a15b, slc2a9l2, slc60a1b, slc6a18, slc6a19a.1, slc6a20, SLX1A, smyd2a, snapc5, snrnp25, sntg2, socs1a, socs2, soul5l, sox13, sox19b, spdl1, specc1lb, spon1a, sqstm1, srgn, ss18l2, st8sia2, stac3, stc1l, stk24a, stoml3a, sulf2a, sumf1, syk, synm, syt13, tcra-v54, tfr2, tifa, TLDC2, tlk2, tmeff1a, tmem108, tmem116, tmem231, tmem237b, tmem68, tmprss13a, tp53inp1, tpmt.2, traf5, trafd1, trib3, trim25l, trip6, trmt44, trpm4a, trpm6, trpv6, tsc22d3, tspan13b, tspan34a, tstd1, ttc23, tti1, ttl, ttll10, ttll11, tubb1, txlnbb, txna, txndc16, txnrd3, tyk2, ubc, ube2t, ucp1, ucp2, ugt2a4, ugt2b1, ugt5a1, ugt5a2, ulk2, vegfab, vgf, vipas39, vps41, wee1, wwc3, xgb, xirp2a, zbtb2a, zfand2a, zfand5a, zfand5b, znf217 (PMID 25064622)

Thioacetamide results in increased expression of mRNA:
- ACAA1A, acaca, ADIPOQ, badb, baxa, casp3a, casp8, cebpa, cebpb, mapk14a, mapk8b, srebf1 (PMID 16456712)
- birc5a, ccn2a, ccnd1, col1a1a, hpse, igf2a, lepr, mmp2, myca, rb1, tgfb1a, tp53 (PMID 17997003)
- dkk1b, dkk2, ifng1, tgfb1a (PMID 34227734)
- aifm4, cyp19a1b, sqor (PMID 25064622)

Thioacetamide results in decreased expression of mRNA:
- cxcl8a, il1b, lef1, tnfa, wnt2bb (PMID 34227734)
- pklr, tcap (PMID 25064622)

Thioacetamide results in decreased activity of protein:
- ache, cat, g6pd (PMID 34227734)

Thioacetamide results in increased expression of protein:
- tp53 (PMID 34227734)

Interactions in context:
- Quercetin inhibits the reaction [Thioacetamide results in decreased activity of ACHE protein] (PMID 34227734)
- Quercetin inhibits the reaction [Thioacetamide results in decreased activity of CAT protein] (PMID 34227734)
- Quercetin inhibits the reaction [Thioacetamide results in decreased expression of CXCL8A mRNA] (PMID 34227734)
- Quercetin inhibits the reaction [Thioacetamide results in increased expression of DKK1B mRNA] (PMID 34227734)
- Quercetin inhibits the reaction [Thioacetamide results in increased expression of DKK2 mRNA] (PMID 34227734)
- Quercetin inhibits the reaction [Thioacetamide results in decreased activity of G6PD protein] (PMID 34227734)
- Quercetin inhibits the reaction [Thioacetamide results in increased expression of IFNG1 mRNA] (PMID 34227734)
- Quercetin inhibits the reaction [Thioacetamide results in decreased expression of IL1B mRNA] (PMID 34227734)
- Quercetin inhibits the reaction [Thioacetamide results in decreased expression of LEF1 mRNA] (PMID 34227734)
- Quercetin inhibits the reaction [Thioacetamide results in increased expression of TGFB1A mRNA] (PMID 34227734)
- Quercetin inhibits the reaction [Thioacetamide results in decreased expression of TNFA mRNA] (PMID 34227734)
- Quercetin inhibits the reaction [Thioacetamide results in increased expression of TP53 protein] (PMID 34227734)
- Quercetin inhibits the reaction [Thioacetamide results in decreased expression of WNT2BB mRNA] (PMID 34227734)

Effects on cell and tissue processes:
- Quercetin inhibits the reaction [Thioacetamide results in decreased cell population proliferation], in Liver (PMID 34227734)
- Thioacetamide results in decreased cell population proliferation, in Liver (PMID 34227734)
- Quercetin inhibits the reaction [[Thioacetamide affects cholesterol metabolic process] which results in increased abundance of Cholesterol], in Body Regions (PMID 34227734)
- Thioacetamide affects cholesterol metabolic process, in Body Regions (PMID 34227734)
- [Thioacetamide affects cholesterol metabolic process] which results in increased abundance of Cholesterol, in Body Regions (PMID 34227734)
- Quercetin inhibits the reaction [Thioacetamide results in decreased larval development], in Body Regions (PMID 34227734)
- Quercetin inhibits the reaction [Thioacetamide results in decreased larval development], in Yolk Sac (PMID 34227734)
- Quercetin inhibits the reaction [Thioacetamide results in decreased larval development], in Liver (PMID 34227734)
- Quercetin inhibits the reaction [Thioacetamide results in decreased larval development], in Pancreas (PMID 34227734)
- Thioacetamide results in decreased larval development, in Body Regions (PMID 34227734)
- Thioacetamide results in decreased larval development, in Yolk Sac (PMID 34227734)
- Thioacetamide results in decreased larval development, in Liver (PMID 34227734)
- Thioacetamide results in decreased larval development, in Pancreas (PMID 34227734)
- Quercetin inhibits the reaction [[Thioacetamide affects lipid catabolic process] which results in increased abundance of Malondialdehyde], in Body Regions (PMID 34227734)
- Thioacetamide affects lipid catabolic process, in Body Regions (PMID 34227734)
- [Thioacetamide affects lipid catabolic process] which results in increased abundance of Malondialdehyde, in Body Regions (PMID 34227734)
- Quercetin inhibits the reaction [Thioacetamide results in decreased liver development], in Liver (PMID 34227734)
- Thioacetamide results in decreased liver development, in Liver (PMID 34227734)
- Quercetin inhibits the reaction [Thioacetamide results in decreased locomotion involved in locomotory behavior], in Body Regions (PMID 34227734)
- Thioacetamide results in decreased locomotion involved in locomotory behavior, in Body Regions (PMID 34227734)
- Quercetin inhibits the reaction [[Thioacetamide affects nitric oxide metabolic process] which results in increased abundance of Nitric Oxide], in Body Regions (PMID 34227734)
- Thioacetamide affects nitric oxide metabolic process, in Body Regions (PMID 34227734)
- [Thioacetamide affects nitric oxide metabolic process] which results in increased abundance of Nitric Oxide, in Body Regions (PMID 34227734)
- Quercetin inhibits the reaction [Thioacetamide results in decreased pancreas development], in Pancreas (PMID 34227734)
- Thioacetamide results in decreased pancreas development, in Pancreas (PMID 34227734)
- Quercetin inhibits the reaction [[Thioacetamide affects reactive oxygen species metabolic process] which results in increased abundance of Reactive Oxygen Species], in Body Regions (PMID 34227734)
- Thioacetamide affects reactive oxygen species metabolic process, in Body Regions (PMID 34227734)
- [Thioacetamide affects reactive oxygen species metabolic process] which results in increased abundance of Reactive Oxygen Species, in Body Regions (PMID 34227734)
- Quercetin inhibits the reaction [Thioacetamide affects regulation of heart rate], in Body Regions (PMID 34227734)
- Thioacetamide affects regulation of heart rate, in Body Regions (PMID 34227734)
- Quercetin inhibits the reaction [Thioacetamide results in decreased superoxide dismutase activity], in Body Regions (PMID 34227734)
- Thioacetamide results in decreased superoxide dismutase activity, in Body Regions (PMID 34227734)
- Quercetin inhibits the reaction [[Thioacetamide affects triglyceride metabolic process] which results in decreased abundance of Triglycerides], in Body Regions (PMID 34227734)
- Thioacetamide affects triglyceride metabolic process, in Body Regions (PMID 34227734)
- [Thioacetamide affects triglyceride metabolic process] which results in decreased abundance of Triglycerides, in Body Regions (PMID 34227734)
